Reactions recorded in ECMDB (Escherichia coli K-12 MG1655)

PG(16:0/16:0) + PE(16:1(9Z)/14:0) => Ethanolamine + CL(16:0/16:1(9Z)/14:0/16:0) (PW_R004199)
PG(16:1(9Z)/16:1(9Z)) + PE(16:0/14:0) => Ethanolamine + CL(16:0/16:1(9Z)/14:0/16:1(9Z)) (PW_R004201)
PG(16:0/16:0) + PE(16:0/14:0) => Ethanolamine + CL(16:0/16:1(9Z)/16:0/14:0) (PW_R004203)
PE(16:0/14:1(9Z)) + PG(16:0/16:0) => Ethanolamine + CL(16:0/16:1(9Z)/16:0/14:0) (PW_R004204)
PG(16:0/16:0) + PE(16:1(9Z)/16:1(9Z)) => Ethanolamine + CL(16:0/16:1(9Z)/16:0/16:1(9Z)) (PW_R004206)
PG(16:0/16:0) + PE(16:1(9Z)/17:0) => Ethanolamine + CL(16:0/16:1(9Z)/16:0/17:0cycw7c) (PW_R004207)
PG(16:0/16:0) + PE(16:1(9Z)/18:1(9Z)) => Ethanolamine + CL(16:0/16:1(9Z)/16:0/18:1(9Z)) (PW_R004210)
PE(16:1(9Z)/19:iso) + PG(16:0/16:0) => Ethanolamine + CL(16:0/16:1(9Z)/16:0/19:0cycv8c) (PW_R004212)
PE(16:0/14:0) + PG(16:1(9Z)/16:1(9Z)) => Ethanolamine + CL(16:0/16:1(9Z)/16:1(9Z)/14:0) (PW_R004214)
PG(16:0/16:0) + PE(16:1(9Z)/16:1(9Z)) => Ethanolamine + CL(16:0/16:1(9Z)/16:1(9Z)/16:0) (PW_R004215)
PG(16:1(9Z)/16:1(9Z)) + PE(16:1(9Z)/16:0) => Ethanolamine + CL(16:0/16:1(9Z)/16:1(9Z)/16:1(9Z)) (PW_R004218)
PG(16:1(9Z)/16:1(9Z)) + PE(15:0/17:0cycw7c) => Ethanolamine + CL(16:0/16:1(9Z)/16:1(9Z)/17:0cycw7c) (PW_R004220)
PG(16:1(9Z)/16:1(9Z)) + PE(16:0/18:1(9Z)) => Ethanolamine + CL(16:0/16:1(9Z)/16:1(9Z)/18:1(9Z)) (PW_R004222)
PG(16:1(9Z)/16:1(9Z)) + PE(16:0/19:0cycw8c) => CL(16:0/16:1(9Z)/16:1(9Z)/19:0cycv8c) + Ethanolamine (PW_R004223)
PG(16:0/16:0) + PE(16:1(9Z)/17:0) => Ethanolamine + CL(16:0/16:1(9Z)/17:0cycw7c/16:0) (PW_R004224)
PG(16:0/16:0) + PE(18:0/16:0) => Ethanolamine + CL(19:0cycv8c/16:0/16:1(9Z)/19:0cycv8c) (PW_R004232)
PG(16:1(9Z)/16:1(9Z)) + PE(15:0/17:0cycw7c) => Ethanolamine + CL(16:0/16:1(9Z)/17:0cycw7c/16:1(9Z)) (PW_R004233)
PE(17:0cycw7c/17:0cycw7c) + PG(16:1(9Z)/16:0) => Ethanolamine + CL(16:0/16:1(9Z)/17:0cycw7c/17:0cycw7c) (PW_R004234)
PG(16:0/16:0) + PE(16:1(9Z)/18:1(9Z)) => Ethanolamine + CL(16:0/16:1(9Z)/18:1(9Z)/16:0) (PW_R004236)
PG(16:1(9Z)/16:1(9Z)) + PE(16:0/18:1(9Z)) => Ethanolamine + CL(16:0/16:1(9Z)/18:1(9Z)/16:1(9Z)) (PW_R004238)
PG(18:1(9Z)/18:1(9Z)) + PE(16:0/16:1(9Z)) => Ethanolamine + CL(16:0/16:1(9Z)/18:1(9Z)/18:1(9Z)) (PW_R004239)
PE(16:0/16:0) + PG(16:1(9Z)/19:iso) => Ethanolamine + CL(16:0/16:1(9Z)/19:0cycv8c/16:0) (PW_R004242)
PE(16:1(9Z)/19:iso) + PG(16:0/16:0) => Ethanolamine + CL(16:0/16:1(9Z)/19:0cycv8c/16:0) (PW_R004243)
PG(14:0/14:0) + PE(19:0/17:0) => Ethanolamine + CL(19:0cycv8c/16:0/19:0cycv8c/14:0) (PW_R004244)
PG(16:0/16:0) + PE(18:0/16:0) => Ethanolamine + CL(19:0cycv8c/16:0/19:0cycv8c/16:1(9Z)) (PW_R004245)
PG(16:1(9Z)/16:1(9Z)) + PE(16:0/19:0cycw8c) => Ethanolamine + CL(16:0/16:1(9Z)/19:0cycv8c/16:1(9Z)) (PW_R004246)
PE(19:iso/19:iso) + PG(16:1(9Z)/16:0) => CL(16:0/16:1(9Z)/19:0cycv8c/19:0cycv8c) + Ethanolamine (PW_R004247)
PG(16:0/16:0) + PE(14:0/17:0cycw7c) => CL(16:0/17:0cycw7c/14:0/16:0) + Ethanolamine (PW_R004248)
PE(17:0cycw7c/17:0cycw7c) + PG(16:0/14:0) => Ethanolamine + CL(16:0/17:0cycw7c/14:0/17:0cycw7c) (PW_R004249)
PE(14:0/17:0cycw7c) + PG(16:0/16:0) => Ethanolamine + CL(16:0/17:0cycw7c/16:0/14:0) (PW_R004250)
PG(16:0/16:0) + PE(17:0cycw7c/17:0cycw7c) => CL(16:0/17:0cycw7c/16:0/17:0cycw7c) + Ethanolamine (PW_R004251)
PE(15:0/17:0cycw7c) + PG(16:1(9Z)/16:1(9Z)) => CL(16:0/17:0cycw7c/16:1(9Z)/16:1(9Z)) + Ethanolamine (PW_R004252)
PE(17:0cycw7c/17:0cycw7c) + PG(16:1(9Z)/16:0) => CL(16:0/17:0cycw7c/16:1(9Z)/17:0cycw7c) + Ethanolamine (PW_R004253)
PG(14:0/16:0) + PE(17:0cycw7c/17:0cycw7c) => Ethanolamine + CL(16:0/17:0cycw7c/17:0cycw7c/14:0) (PW_R004254)
PE(17:0cycw7c/17:0cycw7c) + PG(16:1(9Z)/16:0) => Ethanolamine + CL(16:0/17:0cycw7c/17:0cycw7c/16:1(9Z)) (PW_R004255)
PE(17:0cycw7c/17:0cycw7c) + PG(16:0/18:1(9Z)) => Ethanolamine + CL(16:0/17:0cycw7c/17:0cycw7c/18:1(9Z)) (PW_R004256)
PE(17:0cycw7c/17:0cycw7c) + PG(16:0/17:0cycw7c) => Ethanolamine + CL(16:0/17:0cycw7c/17:0cycw7c/17:0cycw7c) (PW_R004258)
PE(17:0cycw7c/17:0cycw7c) + PG(16:0/19:0cycw8c) => CL(16:0/17:0cycw7c/17:0cycw7c/19:0cycv8c) + Ethanolamine (PW_R004260)
PE(17:0cycw7c/17:0cycw7c) + PG(16:0/18:1(9Z)) => CL(16:0/17:0cycw7c/18:1(9Z)/17:0cycw7c) + Ethanolamine (PW_R004262)
PG(18:1(9Z)/18:1(9Z)) + PE(15:0/17:0cycw7c) => Ethanolamine + CL(16:0/17:0cycw7c/18:1(9Z)/18:1(9Z)) (PW_R004263)
PE(17:0cycw7c/17:0cycw7c) + PE(16:0/18:1(11Z)) => Ethanolamine + CL(16:0/17:0cycw7c/19:0cycv8c/17:0cycw7c) (PW_R004264)
PG(14:0/14:0) + PE(16:0/18:1(9Z)) => CL(16:0/18:1(9Z)/14:0/14:0) + Ethanolamine (PW_R004266)
PG(16:0/16:0) + PE(14:0/18:1(9Z)) => Ethanolamine + CL(16:0/18:1(9Z)/14:0/16:0) (PW_R004267)
PG(18:1(9Z)/18:1(9Z)) + PE(14:0/16:0) => Ethanolamine + CL(16:0/18:1(9Z)/14:0/18:1(9Z)) (PW_R004268)
PG(16:0/16:0) + PE(14:0/18:1(9Z)) => Ethanolamine + CL(16:0/18:1(9Z)/16:0/14:0) (PW_R004269)
PE(18:0/17:0cycw7c) + PG(16:0/16:0) => Ethanolamine + CL(16:0/18:1(9Z)/16:0/17:0cycw7c) (PW_R004270)
PG(16:0/16:0) + PE(18:1(9Z)/18:1(9Z)) => CL(16:0/18:1(9Z)/16:0/18:1(9Z)) + Ethanolamine (PW_R004271)
PG(16:0/16:0) + PE(18:1(9Z)/19:iso) => Ethanolamine + CL(16:0/18:1(9Z)/16:0/19:0cycv8c) (PW_R004272)
PG(16:1(9Z)/16:1(9Z)) + PE(16:0/18:1(9Z)) => CL(16:0/18:1(9Z)/16:1(9Z)/16:1(9Z)) + Ethanolamine (PW_R004273)
PG(18:1(9Z)/18:1(9Z)) + PE(16:0/16:1(9Z)) => Ethanolamine + CL(16:0/18:1(9Z)/16:1(9Z)/18:1(9Z)) (PW_R004274)
PG(16:0/16:0) + PE(18:0/17:0cycw7c) => Ethanolamine + CL(16:0/18:1(9Z)/17:0cycw7c/16:0) (PW_R004275)
2,5-Diamino-6-hydroxy-4-(5-phosphoribosylamino)pyrimidine + Hydrogen ion + Water => 5-Amino-6-(5'-phosphoribosylamino)uracil + Ammonium (PMID 21988831)
PE(17:0cycw7c/17:0cycw7c) + PG(16:0/18:1(9Z)) => Ethanolamine + CL(16:0/18:1(9Z)/17:0cycw7c/17:0cycw7c) (PW_R004276)
PG(18:1(9Z)/18:1(9Z)) + PE(15:0/17:0cycw7c) => CL(16:0/18:1(9Z)/17:0cycw7c/18:1(9Z)) + Ethanolamine (PW_R004277)
PG(18:1(9Z)/18:1(9Z)) + PE(14:0/16:0) => CL(16:0/18:1(9Z)/18:1(9Z)/14:0) + Ethanolamine (PW_R004278)
PE(18:1(9Z)/18:1(9Z)) + PG(16:0/16:0) => Ethanolamine + CL(16:0/18:1(9Z)/18:1(9Z)/16:0) (PW_R004279)
PG(16:0/16:1(9Z)) + PE(18:1(9Z)/18:1(9Z)) => CL(16:0/18:1(9Z)/18:1(9Z)/16:1(9Z)) + Ethanolamine (PW_R004280)
PG(18:1(9Z)/18:1(9Z)) + PS(16:0/17:0) => CL(16:0/18:1(9Z)/18:1(9Z)/17:0cycw7c) + Ethanolamine (PW_R004281)
PE(15:0/17:0cycw7c) + PG(18:1(9Z)/18:1(9Z)) => Ethanolamine + CL(16:0/18:1(9Z)/18:1(9Z)/17:0cycw7c) (PW_R004282)
PG(18:1(9Z)/18:1(9Z)) + PE(16:0/18:1(9Z)) => Ethanolamine + CL(16:0/18:1(9Z)/18:1(9Z)/18:1(9Z)) (PW_R004283)